MAM1 (SGD:S000000908)
GO-CAM causal activity model. Organism: Saccharomyces cerevisiae S288C.

Annotated activities:
- MAM1 acts in spindle attachment to meiosis I kinetochore [PMID 11163190]
- MAM1 acts in meiotic chromosome segregation [PMID 11470404]
- MAM1 acts in meiosis I sister chromatid cohesion [PMID 15062096]
- MAM1 has no recorded molecular function [GO_REF:0000015]
- MAM1 acts in homologous chromosome segregation [PMID 11163190]
Other statements:
- MAM1 (located in kinetochore (existence overlaps meiosis I)) [PMID 11163190]
- MAM1 (located in kinetochore (existence overlaps meiotic metaphase I)) [PMID 23861669]
- MAM1 (located in kinetochore) [PMID 12663816]
- MAM1 (part of monopolin complex) [PMID 12689592]